Relations of Homo sapiens NOTCH2NLB in Comparative Toxicogenomics Database, through Pathway Commons

NOTCH2NLB is affected by Lactic Acid [PMID 30851411]; N(alpha)-methyl-L-tryptophan [PMID 31054353].